The schematic diagram depicts the regulatory mechanism of HOTTIP in the immune escape of OC cells
Long non-coding RNA HOTTIP enhances IL-6 expression to potentiate immune escape of ovarian cancer cells by upregulating the expression of PD-L1 in neutrophils. Anquan Shang, et al. J Exp Clin Cancer Res. 2019;38:411. PMC6751824, F7

The schematic diagram depicts the regulatory mechanism of HOTTIP in the immune escape of OC cells. In OC cells, high expression of HOTTIP can enhance the expression and secretion of IL-6 from OC cells by promoting the transcription of IL-6. The secreted IL-6 stimulates the expression of PD-L1 by binding to the IL-6 receptor on the surface of neutrophils around the cancer cells and then activates the STAT3 pathway, thus increasing the expression of PD-L1 on the surface of neutrophils and inhibiting the activity of T cells, which further promotes apoptosis, thus facilitating the immune escape of OC cells

Automatic matches of the figure's words to Homo sapiens gene names (unchecked): STAT3, CD274, IL6
